EC 2.7.7.65: diguanylate cyclase (BRENDA) (part 2 of 6)

Protein in Escherichia coli: studied in [Ausmees 2001, Mendez-Ortiz 2007, Antoniani 2010, Zaehringer 2011, Spangler 2011, Tagliabue 2010]; dosC (P0AA89) [Tuckerman 2009, Tarnawski 2015, Dahlstrom 2017, Lengalova 2019, Wan 2017]; dgcN (P46139) [Kim 2016]; dgcZ (P31129) [Zaehringer 2013, Lacanna 2016]
Natural substrates and products in Escherichia coli: cyclic guanylate cyclase YvvD and Dos, a heme based oxygen sensor with cyclic diguanylate phosphodiesterase activity may be part of a fine-tuning mechanism for regulating the intracellular levels of cyclic diguanylate [Mendez-Ortiz 2007]; GTP -> diphosphate + cyclic di-3',5'-guanylate [Antoniani 2010, Tuckerman 2009]; 2 GTP -> 2 diphosphate + cyclic di-3',5'-guanylate [Dahlstrom 2017, Lacanna 2016, Lengalova 2019, Wan 2017]
Substrates and products in Escherichia coli: GTP -> cyclic di-3',5'-guanylate + diphosphate [Ausmees 2001, Zaehringer 2011, Spangler 2011]; the interaction between MANT (2'(3'))-O-(N-methylanthraniloyl)- or TNP (2',3'-O-(2,4,6-trinitrophenyl))-substituted nucleotides and the DGC YdeH by fluorimetric and mass-spectrometric means is investigated. A strong fluorescence resonance energy transfer between tryptophan and tyrosine residues of YdeH and the MANT group of MANT-NTPs (MANT-ATP,-CTP, -GTP, -ITP, -UTP, and -XTP) and an enhanced direct MANT fluorescence upon interaction with YdeH is observed [Spangler 2011]; analysis of the DGC specificity, overview [Dahlstrom 2017]
Cofactors in Escherichia coli: heme [Tuckerman 2009]; heme (the most active form of MBP-tagged YddV has an 5-coordinate Fe(III) heme complex. Heme distal residues play key regulatory roles by mediating signal transduction between the sensing and functional domains) [Lengalova 2019]
Metals and ions in Escherichia coli: Li+ (activity reduced about 20% in 50 mM LiCl) [Zaehringer 2011]; Na+ (50 mM NaCl is used) [Zaehringer 2011]; Zn2+ (enzyme is regulated allosterically by zinc. In vitro, zinc reversibly inhibits DgcZ with a subfemtomolar Ki constant. In vivo, bacterial biofilm formation is modulated by externally applied zinc in a DgcZ- and cyclic di-GMP-dependent fashion) [Zaehringer 2013]; Zn2+ (involved in enzyme activity regulation) [Lacanna 2016]; Fe2+ (the most active form of MBP-tagged YddV has an 5-coordinate Fe(III) heme complex) [Lengalova 2019]; Mg2+ (catalysis requires either Mg2+ or Mn2+) [Lengalova 2019]; Mn2+ (catalysis requires either Mg2+ or Mn2+) [Lengalova 2019]; catalysis requires either Mg2+ or Mn2+, other divalent metal ions (Ca2+, Co2+, Ni2+, Zn2+, and Cd2+) give no activity [Lengalova 2019]; in the EcGReg globin domain, the distal residue Tyr43 stabilizes O2 to ferrous ion [Wan 2017]
Activators (+) in Escherichia coli: O2 [Tuckerman 2009]; paraquat (enhances DgcZ-dependent biofilm formation in an FRD-dependent fashion) [Lacanna 2016]
Inhibitors (-) in Escherichia coli: sulfathiazole [Antoniani 2010]; the reaction shows non-competitive product inhibition only at comparatively large c-di-GMP concentration [Zaehringer 2011]; 2',3'-O-[2,4,6-trinitrocyclohexa-2,5-diene-1,1-diyl]-GTP [Spangler 2011]; 2'-(N-methylanthraniloyl)-GTP [Spangler 2011]; 2'-(N-methylanthraniloyl)-GTP-gamma-S [Spangler 2011]
IC50 in Escherichia coli: 0.0001 mM for 2',3'-O-[2,4,6-trinitrocyclohexa-2,5-diene-1,1-diyl]-GTP (pH 8, 30°C) [Spangler 2011]; 0.0002 mM for 2'-(N-methylanthraniloyl)-GTP-gamma-S (pH 8, 30°C) [Spangler 2011]; 0.0005 mM for 2'-(N-methylanthraniloyl)-GTP (pH 8, 30°C) [Spangler 2011]
KM in Escherichia coli: Michaelis-Menten kinetics, kinetic analysis [Lengalova 2019]; 0.022 mM for GTP (enzyme with 5-coordinate Fe(III) heme mutant L65G, pH 8.0, 24°C) [Lengalova 2019]; 0.029 mM for GTP (enzyme with 5-coordinate Fe(III) heme mutant Y43F, pH 8.0, 24°C) [Lengalova 2019]; 0.042 mM for GTP (enzyme with 5-coordinate Fe(III) heme mutant L65M, pH 8.0, 24°C) [Lengalova 2019]; 0.054 mM for GTP (enzyme with 5-coordinate Fe(III) heme mutant Y43A, pH 8.0, 24°C) [Lengalova 2019]; 0.063 mM for GTP (enzyme with 5-coordinate Fe(III) heme mutant L65T, pH 8.0, 24°C) [Lengalova 2019]; 0.084 mM for GTP (wild-type enzyme with 5-coordinate Fe(III) heme, pH 8.0, 24°C) [Lengalova 2019]; 0.101 mM for GTP (enzyme with 5-coordinate Fe(III) heme mutant L65Q, pH 8.0, 24°C) [Lengalova 2019]
kcat in Escherichia coli: 0.0025 s-1 for GTP (enzyme with 5-coordinate Fe(III) heme mutant L65G, pH 8.0, 24°C) [Lengalova 2019]; 0.0043 s-1 for GTP (enzyme with 5-coordinate Fe(III) heme mutant L65Q, pH 8.0, 24°C) [Lengalova 2019]; 0.005 s-1 for GTP (enzyme with mutant 5-coordinate Fe(II) heme, pH 8.0, 24°C) [Lengalova 2019]; 0.005 s-1 for GTP (enzyme with mutant 5-coordinate Fe(II)-CO heme, pH 8.0, 24°C) [Lengalova 2019]; 0.009 s-1 for GTP (enzyme with 5-coordinate Fe(III) heme mutant Y43A, pH 8.0, 24°C) [Lengalova 2019]; 0.0115 s-1 for GTP (enzyme with 5-coordinate Fe(III) heme mutant Y43F, pH 8.0, 24°C) [Lengalova 2019]; 0.015 s-1 for GTP (enzyme with 5-coordinate Fe(III) heme mutant L65M, pH 8.0, 24°C) [Lengalova 2019]; 0.016 s-1 for GTP (enzyme with mutant 5-coordinate Fe(II)-O2 heme, pH 8.0, 24°C) [Lengalova 2019]; 0.02 s-1 for GTP (enzyme with 5-coordinate Fe(III) heme, pH 8.0, 24°C) [Lengalova 2019]; 0.078 s-1 for GTP (enzyme with 5-coordinate Fe(III) heme mutant L65T, pH 8.0, 24°C) [Lengalova 2019]
kcat/KM in Escherichia coli: 0.043 mM-1 s-1 for GTP (enzyme with 5-coordinate Fe(III) heme mutant L65Q, pH 8.0, 24°C) [Lengalova 2019]; 0.114 mM-1 s-1 for GTP (enzyme with 5-coordinate Fe(III) heme mutant L65G, pH 8.0, 24°C) [Lengalova 2019]; 0.167 mM-1 s-1 for GTP (enzyme with 5-coordinate Fe(III) heme mutant Y43A, pH 8.0, 24°C) [Lengalova 2019]; 0.238 mM-1 s-1 for GTP (enzyme with 5-coordinate Fe(III) heme, pH 8.0, 24°C) [Lengalova 2019]; 0.357 mM-1 s-1 for GTP (enzyme with 5-coordinate Fe(III) heme mutant L65M, pH 8.0, 24°C) [Lengalova 2019]; 0.397 mM-1 s-1 for GTP (enzyme with 5-coordinate Fe(III) heme mutant Y43F, pH 8.0, 24°C) [Lengalova 2019]; 1.238 mM-1 s-1 for GTP (enzyme with 5-coordinate Fe(III) heme mutant L65T, pH 8.0, 24°C) [Lengalova 2019]
Function in Escherichia coli: physiological function (in Gram-negative bacteria production of of cyclic di-3',5'-guanylate, c-di-GMP, is the main trigger for production of extracellular polysaccharides and for biofilm formation) [Antoniani 2010]; malfunction (overexpression of YddV stimulates production of poly-N-acetylglucosamine (PNAG), an extracellular polysaccharaide able to promote biofilm formation, by triggering expression of pgaABCD, the PNAG biosynthetic operon) [Tagliabue 2010]; physiological function (diguanylate cyclase YfiN acts as a bifunctional protein that produces cyclic di-GMP in response to reductive stress and then dynamically relocates to the division site to arrest cell division in response to envelope stress in Escherichia coli. YfiN localizes to the Z ring by interacting with early division proteins and stalls cell division by preventing the initiation of septal peptidoglycan synthesis) [Kim 2016]; metabolism (cyclic diguanylate (c-di-GMP) is a near universal signaling molecule produced by diguanylate cyclases that can direct a variety of bacterial behaviors. Effectors, e.g. LapD, can sense the c-di-GMP signal from a specific DGC. Relationship between DGC-effector contact and catalysis. Dynamics of a signaling complex, distinguishing interaction versus signaling, and relationship between local and global signaling, overview. Modeling) [Dahlstrom 2017]; DGCs operate as dimers, using their GGDEF domains to produce c-di-GMP. In addition to GGDEF, active cyclases have also been found that make use of GGEEF, AGDEF, and GGDEM motifs [Dahlstrom 2017]; malfunction (nutrient starvation or the accumulation of byproducts in the medium may result in polar localization of DgcZ in stationary phase. Restoring nutrient-sufficient conditions results in decreased levels and dispersed localization of DgcZ) [Lacanna 2016]; metabolism (DgcZ shows interaction with FrdB, a subunit of the fumarate reductase complex (FRD) involved in anaerobic respiration and in control of flagellum assembly, determined by coimmunoprecipitation analysis and bacterial-two-hybrid assay. The FRD complex is required for the increase in DgcZ-mediated biofilm formation upon induction of oxidative stress by addition of paraquat) [Lacanna 2016]; physiological function (Escherichia coli diguanylate cyclase DgcZ interlinks surface sensing and adhesion via multiple regulatory routes. A FRD complex is required for the increase in DgcZ-mediated biofilm formation upon induction of oxidative stress by addition of paraquat. Possible integrative role of DgcZ in regulation of surface attachment. Both DgcZ-stimulated PGA biosynthesis and interaction of DgcZ with the FRD complex contribute to impeding bacterial escape from the surface. DgcZ is the main DGC involved in PGA production in Escherichia coli. Abundance and activity of DgcZ are regulated at several levels. Gene dgcZ transcription is activated by the transcriptional regulator CpxR. Beyond transcriptional and translational regulation of protein concentration, DgcZ activity is regulated by Zn2+. DgcZ localization and c-di-GMP concentrations change between transition and stationary phase) [Lacanna 2016]
Function in Escherichia coli: malfunction (the inactive heme-free H93A mutant is primarily octameric, suggesting that catalytically active dimer formation requires heme binding) [Lengalova 2019]; physiological function (globin-coupled oxygen sensor with diguanylate cyclase activity from Escherichia coli, regulates cyclic-di-GMP synthesis based on oxygen availability. Cyclic-di-guanosine-5'-monophosphate (c-di-GMP) is an important bacterial second messenger that regulates many key physiological functions including cell motility, differentiation, development, virulence, biofilm formation, cell-cell communication, and environmental persistence) [Lengalova 2019]; the enzyme's diguanylate cyclase activity requires an intact globin domain. In the distal heme pocket of the globin domain, residues Phe42, Tyr43, Ala68, and Met69 are required to maintain full diguanylate cyclase activity. The highly conserved amino acids His223 and Lys224 in the middle domain of EcGReg are essential to diguanylate cyclase activity. Sixteen important residues (Leu300, Arg306, Asp333, Phe337, Lys338, Asn341, Asp342, Asp350, Leu353, Asp368, Arg372, Gly374, Gly375, Asp376, Glu377, and Phe378) are identified in the active site and inhibitory site of the diguanylate cyclase domain of EcGReg [Wan 2017]
Expression in Escherichia coli: up-regulated (gene dgcZ transcription is activated by the transcriptional regulator CpxR) [Lacanna 2016]
Localisation in Escherichia coli: cell pole (polar localization of DgcZ is independent of protein activity and concentration. Polar localization of DgcZ is induced by carbon starvation and alkaline pH) [Lacanna 2016]; nutrient starvation or the accumulation of byproducts in the medium may result in polar localization of DgcZ in stationary phase. Restoring nutrient-sufficient conditions results in decreased levels and dispersed localization of DgcZ [Lacanna 2016]
Variants in Escherichia coli: cells overexpressing diguanylate cyclase YddV display an abnormal cell division process when high levels of cyclic diguanylate are present. Gene yvvD is co-transcribed with dos, a heme based oxygen sensor with cyclic diguanylate phosphodiesterase activity [Mendez-Ortiz 2007]; a mutant, carrying an adrA mutation resulting in GGDEF -> GGAAF change in AdrA protein catalytic site, is constructed [Antoniani 2010]; H79L/H83L (site-directed mutagenesis, the mutant shows increased activity compared to wild-type enzyme, cellular localization is unaltered) [Lacanna 2016]; H79L/H83L/E208Q (site-directed mutagenesis, inactive mutant, cellular localization is unaltered) [Lacanna 2016]; chromosomal replacement of the corresponding wild-type gene by mVENUS fusions to dgcZ wild-type or mutant variants, as well as by mCHERRY fusions to frdA and frdB, are achieved by standardFRED-mediated recombineering. In each case, the PRham-ccdB-kan element replaced the wild-type locus in the precursor strain. The dgcZ(+) and frdA(+) control strains are obtained by replacing the PRham-ccdBkan element with the dgcZ and frdA genes amplified from Escherichia coli strain MG1655 [Lacanna 2016]; H93A (site-directed mutagenesis, the mutant has no heme and is inactive) [Lengalova 2019]; H98A (site-directed mutagenesis) [Lengalova 2019]; L65G (site-directed mutagenesis, heme distal amino acid replacement leading to reduced activity compared to wild-type) [Lengalova 2019]; L65M (site-directed mutagenesis, heme distal amino acid replacement) [Lengalova 2019]; L65Q (site-directed mutagenesis, heme distal amino acid replacement leading to reduced activity compared to wild-type) [Lengalova 2019]; L65T (site-directed mutagenesis, heme distal amino acid replacement) [Lengalova 2019]; R365A (site-directed mutagenesis) [Lengalova 2019]; Y43A (site-directed mutagenesis, heme distal amino acid replacement leading to reduced activity compared to wild-type) [Lengalova 2019]; Y43F (site-directed mutagenesis, heme distal amino acid replacement) [Lengalova 2019]; A68T (site-directed mutagenesis, the mutant cell motility and biofilm formation are partially inhibited) [Wan 2017]; D333A (site-directed mutagenesis, biofilm formation of the mutant is inhibited) [Wan 2017]; D342A (site-directed mutagenesis, biofilm formation of the mutant is inhibited) [Wan 2017]; D350A (site-directed mutagenesis, biofilm formation of the mutant is inhibited) [Wan 2017]; D368A (site-directed mutagenesis, biofilm formation of the mutant is inhibited) [Wan 2017]
Variants in Escherichia coli: D368K (site-directed mutagenesis, biofilm formation of the mutant is inhibited) [Wan 2017]; D376A (site-directed mutagenesis, biofilm formation of the mutant is inhibited) [Wan 2017]; E377A (site-directed mutagenesis, biofilm formation of the mutant is inhibited) [Wan 2017]; F337A (site-directed mutagenesis, biofilm formation of the mutant is inhibited) [Wan 2017]; F378A (site-directed mutagenesis, biofilm formation of the mutant is inhibited) [Wan 2017]; F42A (site-directed mutagenesis) [Wan 2017]; G374A (site-directed mutagenesis, biofilm formation of the mutant is inhibited) [Wan 2017]; G375A (site-directed mutagenesis, biofilm formation of the mutant is inhibited) [Wan 2017]; H223A (site-directed mutagenesis, biofilm formation of the mutant is inhibited) [Wan 2017]; K224A (site-directed mutagenesis, biofilm formation of the mutant is inhibited) [Wan 2017]; K338A (site-directed mutagenesis, the mutant cell motility and biofilm formation are partially inhibited) [Wan 2017]; L300A (site-directed mutagenesis, the mutant biofilm formation is partially inhibited) [Wan 2017]; L300D (site-directed mutagenesis, the mutant cell motility is inhibited, biofilm formation of the mutant is inhibited) [Wan 2017]; L353A (site-directed mutagenesis, biofilm formation of the mutant is inhibited) [Wan 2017]; L353D (site-directed mutagenesis, the mutant cell motility is inhibited, and biofilm formation of the mutant is inhibited) [Wan 2017]; M69A (site-directed mutagenesis) [Wan 2017]; N341A (site-directed mutagenesis, biofilm formation of the mutant is inhibited) [Wan 2017]; R306A (site-directed mutagenesis, biofilm formation of the mutant is inhibited) [Wan 2017]; R372A (site-directed mutagenesis, the mutant cell motility is inhibited, and biofilm formation of the mutant is inhibited) [Wan 2017]; Y43A (site-directed mutagenesis) [Wan 2017]
Subunits in Escherichia coli: the GGDEF domain is responsible for the diguanylate cyclase activity [Ausmees 2001]; homodimer (DosCH fragment) [Tuckerman 2009]; dimer [Zaehringer 2011]; dimer (MBP-tagged YddV is primarily dimeric in solution) [Lengalova 2019]; the inactive heme-free H93A mutant is primarily octameric, suggesting that catalytically active dimer formation requires heme binding. The dimer to tetramer ratios for MBP-tagged YddV in the presence and absence of GTP (and therefore of c-di-GMP) are 3.7:1 and 4.3:1, respectively. Like the Fe(III) form, the Fe(II)-O2, Fe(III)-CN- and Fe(III)-imidazole forms of YddV-MBP exist primarily as dimers, with tetramers being minor components [Lengalova 2019]
Molecular weight in Escherichia coli: 18000 Da (DosCH fragment, codon 2-160, determined by SDS-PAGE) [Tuckerman 2009]; 50000 Da (DosC purified from Escherichia coli moderately overexpressing the wild-type dosCP operon, determined by SDS-PAGE) [Tuckerman 2009]; 95000 Da (MBP-DosC, determined by SDS-PAGE) [Tuckerman 2009]
pH optimum in Escherichia coli: 7.5 (activity assay) [Tuckerman 2009]; 7.5 [Zaehringer 2011]; 8 (assay at) [Spangler 2011]; 8.5-9 [Lengalova 2019]
pH range in Escherichia coli: 6-10 (the enzyme is inactive below pH 6.0 and above pH 10.0, optimal pH at pH 8.5-9.00, 50% of maximal activity at pH 7.0, 80% of maximal activity at pH 8.0) [Lengalova 2019]
Temperature optimum in Escherichia coli: 30 °C (activity assay) [Tuckerman 2009]; 30 °C (assay at) [Spangler 2011]; 24 °C (assay at) [Lengalova 2019]
Crystal structure in Escherichia coli: structural characterization of the oxygen-sensing globin domain, the middle domain and the catalytic GGDEF omain in apo and substrate-bound forms. The structural changes between the iron(III) and iron(II) forms of the sensor globin domain suggest a mechanism for oxygen-dependent regulation. Enzyme forms a constitutive dimer and in this form its enzymatic activity is regulated by oxygen binding. The middle domain of DosC connects the sensory and effector modules and is likely to be both essential for and directly involved in the intramolecular signal transduction in DosC [Tarnawski 2015]; the zinc ion is bound to the 3His/1Cys motif of the regulatory chemoreceptor zinc-binding domain, which mediates subunit contact within the dimeric enzyme [Zaehringer 2013]
Cloning in Escherichia coli: overexpression activates cellulose synthesis in Rhizobium leguminosum and in Agrobacterium tumefaciens [Ausmees 2001]; into the pTOPO vector [Antoniani 2010]; into an Escherichia coli pUC19-based expression vector and into the vector pMAL-c2e [Tuckerman 2009]; overexpression in Escherichia coli as a His-tagged fusion protein is established and allows production of 2.5 mg of pure c-di-GMP per milligram of YdeH with standard biochemical lab equipment [Zaehringer 2011]; expressed in Escherichia coli as a His-tagged fusion protein [Spangler 2011]; overexpressed in Escherichia coli [Tagliabue 2010]; gene dgcZ, recombinant expression of an DgcZ-mVENUS fusion protein which localizes at one bacterial cell pole in response to alkaline pH and carbon starvation [Lacanna 2016]; gene dosC or yddV, stable expression of MBP-tagged wild-type and mutant enzymes in Escherichia coli strain BL21(DE3) [Lengalova 2019]; gene dosC, recombinant expression in Escherichia coli strain TOP10, recombinant expression of EcGReg point mutants in Salmonella typhimurium strain ATCC 14028 [Wan 2017]
Purification in Escherichia coli: on a Sephadex G25 and a DEAE-Sepharose column, furthermore an amylose-resin matrix is used [Tuckerman 2009]; using Ni-NTA chromatography [Zaehringer 2011, Spangler 2011]; recombinant MBP-tagged wild-type and mutant enzymes from Escherichia coli strain BL21(DE3) by amylose affinity chromatography, gel filtration, and ultrafiltration [Lengalova 2019]
Application in Escherichia coli: medicine (diguanylate cyclases are interesting targets for new antimicrobial agents with biofilm activity) [Antoniani 2010]
Names used in Escherichia coli: YhcK [Ausmees 2001]; YddV [Mendez-Ortiz 2007, Tagliabue 2010, Lengalova 2019, Wan 2017]; AdrA [Antoniani 2010]; DGC [Antoniani 2010, Tuckerman 2009, Dahlstrom 2017]; diguanylate cyclase [Antoniani 2010, Tuckerman 2009, Zaehringer 2011, Spangler 2011, Tagliabue 2010]; direct oxygen sensing cyclase [Tuckerman 2009]; DosC [Tuckerman 2009, Tarnawski 2015, Dahlstrom 2017, Wan 2017]; EcDosC [Tuckerman 2009]; YdeH [Zaehringer 2011, Spangler 2011, Zaehringer 2013, Lacanna 2016]; YfiN [Kim 2016]; DgcZ [Zaehringer 2013, Lacanna 2016]; dgcO [Wan 2017]; EcGReg [Wan 2017]; GCDC [Wan 2017]; globin-coupled diguanylate cyclase [Wan 2017]; heme-based globin-coupled diguanylate cyclase [Wan 2017]

Protein in Caulobacter vibrioides: studied in [Paul 2004, Dahlstrom 2017]; CC_3285 (Q9A3B9) [Christen 2006]; pleD (Q9A5I5) (isoform PleD) [Paul 2007, Wassmann 2007]; isoform PleD [Chan 2004]; dgcA (A0A0H3CCZ8), pleD (B8GZM2) (dgcA (A0A0H3CCZ8): Caulobacter crescentus) [Cho 2020]; pleD (Q9A5I5) (Caulobacter crescentus) [Fernicola 2016]
Natural substrates and products in Caulobacter vibrioides: GTP -> cyclic di-3',5'-guanylate + diphosphate (diguanylate cyclase activity constitutes the signaling output of the PleD response regulator) [Paul 2004]; 2 GTP -> 2 diphosphate + cyclic di-3',5'-guanylate [Dahlstrom 2017, Cho 2020, Fernicola 2016]
Substrates and products in Caulobacter vibrioides: GTP -> cyclic di-3',5'-guanylate + diphosphate [Paul 2004, Christen 2006, Paul 2007]; GTP + GTP -> cyclic-di-3',5'-GMP + diphosphate + diphosphate (pH 7.8; product: reaction stop with 25 mM EDTA, pH 6, KD (cyclic-di-3,5-GMP): 0.3 microM or 0.4 microM (in presence of activator BeF3)) [Paul 2007]; GTP + GTP -> cyclic di-3',5'-guanylate + diphosphate + diphosphate (product: analyses by pyrophosphatase-coupled spectrophotometric assay) [Wassmann 2007]; mode of GTPalphaS/Mg2+-binding suggests two-metal catalytic mechanism analogous to adenylate cyclases [Wassmann 2007]; on-rates constants of substrate and product range between 100/sec and 300/sec [Wassmann 2007]; analysis of the DGC specificity, overview [Dahlstrom 2017]; 2 GTP -> 2 diphosphate + cyclic di-3',5'-guanylate (the enzyme uses its GGDEF domain for catalysis. The DgcP of Caulobacter crescentus binds dimeric c-di-GMP at an allosteric site I-site that is characterized by the RxxD motif. Binding of cyclic-di-GMP at the I-site accounts for a strong non-competitive product inhibition, which establishes a limit on the cellular c-di-GMP concentration) [Cho 2020]
Metals and ions in Caulobacter vibrioides: Mg2+ [Paul 2007]; Mg2+ (or Mn2+, strictly required, with Mn2+ resulting in slightly higher activity than Mg2+) [Paul 2007]; Mn2+ (or Mg2+, strictly required, with Mn2+ resulting in slightly higher activity than Mg2+) [Paul 2007]; Mn2+ (slightly higher activation than Mg2+) [Paul 2007]; Mg2+ (enhances dimerisation) [Wassmann 2007]; Mn2+ (enhances dimerisation more than Mg2+) [Wassmann 2007]; Mg2+ (required) [Fernicola 2016]; PleD contains an extra metal binding site or beryllium metal for activation [Fernicola 2016]
Activators (+) in Caulobacter vibrioides: beryllium fluoride (BeF3, phosphoryl mimic, optimum concentration: 1 mM BeCl2/10 mM NaF (nonspecifcally inhibitory at higher concentrations), causes dimerisation and cyclic di-3,5-guanylate synthesis, no influence on cyclic-di-GMP binding affinity and thus allosteric regulation) [Paul 2007]; beryllium fluoride (BeF3-, pseudo-phosphorylation, enhances dimerisation by lowering KD to less than 10 microM, tightens dimer interface between two D1/D2 domains, modification activates enzyme) [Wassmann 2007]; 4-(5-[(E)-[2-(4-amino-1,2,5-oxadiazole-3-carbonyl)hydrazinylidene]methyl]furan-2-yl)benzoic acid (18% activation at 0.1 mM) [Fernicola 2016]; 4-chloro-N'-[(E)-(4-cyanophenyl)methylidene]-3-nitrobenzene-1-sulfonohydrazide (15% activation at 0.1 mM) [Fernicola 2016]; 4-[(E)-[2-(4-hydroxy-6-methylpyrimidin-2-yl)hydrazinylidene]methyl]phenyl 3-nitrobenzoate (8% activation at 0.1 mM) [Fernicola 2016]; 4-[(E)-[2-(4-sulfamoylphenyl)hydrazinylidene]methyl]benzoic acid (6% activation at 0.1 mM) [Fernicola 2016]; PleD contains an extra metal binding site or beryllium metal for activation [Fernicola 2016]; N'-[(E)-(4-chloro-3-nitrophenyl)methylidene]-4-methyl-3-nitrobenzene-1-sulfonohydrazide (3% activation at 0.1 mM) [Fernicola 2016]; N'-[(E)-(4-cyanophenyl)methylidene]-4-methyl-3-nitrobenzene-1-sulfonohydrazide (4% activation at 0.1 mM) [Fernicola 2016]
Inhibitors (-) in Caulobacter vibrioides: cyclic di-3',5'-guanlylate (strong product inhibition) [Paul 2004]; cyclic di-3',5'-guanylate (noncompetitive product inhibition at an allosteric binding site fully contained within the GGDEF domain. Core of the binding site is an RXXD motif formed by residues R359, D362, and R390) [Christen 2006]; cyclic di-3',5'-guanylate (product inhibition, allosteric feedback regualtion is not affected by the activation state of enzyme) [Paul 2007]; cyclic-di-3',5'-GMP (allosteric feedback, product inhibition, independent of activation status, binding induces change in conformation and protein-solvent interactions) [Paul 2007]; KCl (25 mM, slight decrease in activity) [Paul 2007]; NaCl (activity decreases with increasing concentrations of NaCl) [Paul 2007]; cyclic 3',5'-diguanylate (product inhibition is due to domain immobilization and sets an upper limit for the concentration of this second messenger in the cell) [Chan 2004]; cyclic di-3',5'-guanylate (noncompetitive product inhibition, binding causes crosslinking of diguanylate cyclase (GGDEF) domains within the dimer, integrity of only one inhibitory site required for inhibition) [Wassmann 2007]; cyclic diguanylate (noncompetitive, product inhibition) [Wassmann 2007]; GTP [Wassmann 2007]; 2',3'-O-[4-(dihydroxyiminio)-2,6-dinitrocyclohexa-2,5-diene-1,1-diyl]guanosine 5'-triphosphate [Cho 2020]; 2'-O-[2-(methylamino)benzoyl]guanosine 5'-(gammaS)triphosphate [Cho 2020]; 2'-O-[2-(methylamino)benzoyl]guanosine 5'-triphosphate [Cho 2020]; 2-hydroxy-5-[(E)-[4-[(pyridin-2-yl)sulfamoyl]phenyl]diazenyl]benzoic acid [Cho 2020]; 3-O-alpha-L-rhamnopyranosyl-(1->2)-beta-D-galactopyranosyl-(1->2)-beta-D-glucuronopyranosyl soyasapogenol B 22-O-alpha-D-glucopyranoside [Cho 2020]; 4-(2,5-dimethylphenoxy)-N-(4-morpholin-4-ylphenyl)butanamide [Cho 2020]; 4-chloro-3-nitro-N'-[(E)-(2,3,4-trihydroxyphenyl)methylidene]benzene-1-sulfonohydrazide [Cho 2020]; 9-(3-[4-[(2-amino-6-chloro-9H-purin-9-yl)methyl]-1H-1,2,3-triazol-1-yl]propyl)-6-chloro-9H-purin-2-amine [Cho 2020]; cyclic di-3',5'-(2'-fluoroguanylate) [Cho 2020]; cyclic di-3',5'-inosinylic acid [Cho 2020]; ebselen [Cho 2020]; eprosartan [Cho 2020]; screenings for chemicals capable of inhibiting the c-di-GMP synthesis activity of DGCs have been performed in order to inhibit bacterial biofilm formation. 2',3'-O-(2,4,6-trinitrophenyl) (TNP)- and 2' (3')-O-(N-methylanthraniloyl) (MANT)-substituted nucleotides are potent inhibitors of guanylyl and adenylyl cyclases; screenings for chemicals capable of inhibiting the c-di-GMP synthesis activity of DGCs have been performed in order to inhibit bacterial biofilm formation. 2',3'-O-(2,4,6-trinitrophenyl) (TNP)- and 2' (3')-O-(N-methylanthraniloyl) (MANT)-substituted nucleotides are potent inhibitors of guanylyl and adenylyl cyclases [Cho 2020]
Inhibitors (-) in Caulobacter vibrioides: N'-((1E)-(4-ethoxy-3-[(8-oxo-1,5,6,8-tetrahydro-2H-1,5-methanopyrido[1,2-a][1,5]diazocin-3(4H)-yl)methylphenyl)methylene)]-3,4,5-trihydroxybenzohydrazide (LP3134; LP3134) [Cho 2020]; N'-[(E)-(3,4-dihydroxyphenyl)methylidene]-4-methyl-3-nitrobenzene-1-sulfonohydrazide [Cho 2020]; N-(4-anilinophenyl)benzamide [Cho 2020]; [2- oxo-2-(2-oxopyrrolidin-1-yl)ethyl] 1,3-benzothiazole-6-carboxylate [Cho 2020]; 2-(5-amino-1,3,4-thiadiazol-2-yl)-N'-[(1E,2E)-3-(3-nitrophenyl)prop-2-en-1-ylidene]acetohydrazide (4% inhibition at 0.1 mM) [Fernicola 2016]; 3-(3,5-dioxo-2,3,4,5-tetrahydro-1,2,4-triazin-6-yl)-N'-[(E)-(4-nitrophenyl)methylidene]propanehydrazide (11.0% inhibition at 0.1 mM) [Fernicola 2016]; 3-nitro-N'-[(E)-(2,3,4-trihydroxyphenyl)methylidene]benzene-1-sulfonohydrazide (85% inhibition at 0.1 mM, competitive binding) [Fernicola 2016]; virtual screening of the ZINC database, in silico discovery and in vitro validation of catechol-containing sulfonohydrazide compounds as potent inhibitors of the diguanylate cyclase PleD. The compounds retrieved from the pharmacophore searches are docked into the active site of PleD, by means of Molegro Virtual Docker (MVD) software (CLCbio), using the three-dimensional structure of PleD (PDB ID 2V0N). Binding of N'-[(E)-(3,4-dihydroxyphenyl)methylidene]-4-methyl-3-nitrobenzene-1-sulfonohydrazide and 3-nitro-N'-[(E)-(2,3,4-trihydroxyphenyl)methylidene]benzene-1-sulfonohydrazide to PleD is stabilized by polar interactions with residues surrounding the GTP binding pocket, namely, N335, D344, and R366. N'-[(E)-(3,4-dihydroxyphenyl)methylidene]-4-methyl-3-nitrobenzene-1-sulfonohydrazide and 3-nitro-N'-[(E)-(2,3,4-trihydroxyphenyl)methylidene]benzene-1-sulfonohydrazide share a hydrazine moiety with the previously identified inhibitors LP3134 and LP4010, which has been predicted to interact with the amino group of N335 [Fernicola 2016]; N'-[(E)-(2,4-dihydroxyphenyl)methylidene]-4-methyl-3-nitrobenzene-1-sulfonohydrazide (17% inhibition at 0.1 mM; 6% inhibition at 0.1 mM) [Fernicola 2016]; N'-[(E)-(2-hydroxyphenyl)methylidene]-4-methyl-3-nitrobenzene-1-sulfonohydrazide (13% inhibition at 0.1 mM) [Fernicola 2016]; N'-[(E)-(3,4-dihydroxyphenyl)methylidene]-4-methyl-3-nitrobenzene-1-sulfonohydrazide (83.4% inhibition at 0.1 mM, competitive binding) [Fernicola 2016]
Ki in Caulobacter vibrioides: 0.0028 mM for cyclic di-3',5'-guanylate (mutant R148A, 30°C, pH 8.0) [Christen 2006]; 0.0029 mM for cyclic di-3',5'-guanylate (mutant R148A/R178A, 30°C, pH 8.0) [Christen 2006]; 0.0036 mM for cyclic di-3',5'-guanylate (mutant R178A, 30°C, pH 8.0) [Christen 2006]; 0.0058 mM for cyclic di-3',5'-guanylate (wild-type, 30°C, pH 8.0) [Christen 2006]; 0.1 mM for cyclic di-3',5'-guanylate (or above, mutant R359A, 30°C, pH 8.0) [Christen 2006]; 0.115 mM for cyclic di-3',5'-guanylate (mutant R390A, 30°C, pH 8.0) [Christen 2006]; 0.0005 mM for cyclic di-3',5'-guanylate (wild-type) [Wassmann 2007]; 0.0009 mM for cyclic di-3',5'-guanylate (mutant R313A) [Wassmann 2007]; 0.005 mM for cyclic di-3',5'-guanylate (double mutant R148A/R178A) [Wassmann 2007]; 0.033 mM for cyclic di-3',5'-guanylate (triple mutant R148A/R178A/R313A) [Wassmann 2007]
IC50 in Caulobacter vibrioides: 0.007 mM for GTP (wild-type) [Wassmann 2007]; 0.009 mM for GTP (mutant R313A) [Wassmann 2007]; 0.017 mM for GTP (double mutant R148A/R178A) [Wassmann 2007]; 0.03 mM for GTP (triple mutant R148A/R178A/R313A) [Wassmann 2007]; 0.01105 mM for N'-[(E)-(3,4-dihydroxyphenyl)methylidene]-4-methyl-3-nitrobenzene-1-sulfonohydrazide (pH 7.5, 22°C) [Fernicola 2016]; 0.01107 mM for 3-nitro-N'-[(E)-(2,3,4-trihydroxyphenyl)methylidene]benzene-1-sulfonohydrazide (pH 7.5, 22°C) [Fernicola 2016]
KM in Caulobacter vibrioides: 0.02 mM for cyclic di-3',5'-guanylate (double mutant R148A/R178A) [Wassmann 2007]; 0.021 mM for cyclic di-3',5'-guanylate (mutant R313A) [Wassmann 2007]; 0.025 mM for cyclic di-3',5'-guanylate (triple mutant R148A/R178A/R313A) [Wassmann 2007]; 0.026 mM for cyclic di-3',5'-guanylate (wild-type) [Wassmann 2007]
kcat in Caulobacter vibrioides: for cyclic di-3',5'-guanylate (double mutant R148A/R178A, inhibited, no activity detected) [Wassmann 2007]; for cyclic di-3',5'-guanylate (mutant R313A, inhibited, no activity detected) [Wassmann 2007]; for cyclic di-3',5'-guanylate (wild-type, inhibited, no activity detected) [Wassmann 2007]; 0.00081 s-1 for cyclic di-3',5'-guanylate (triple mutant R148A/R178A/R313A, inhibited) [Wassmann 2007]; 0.0009 s-1 for cyclic di-3',5'-guanylate (wild-type) [Wassmann 2007]; 0.004 s-1 for cyclic di-3',5'-guanylate (mutant R313A) [Wassmann 2007]; 0.015 s-1 for cyclic di-3',5'-guanylate (double mutant R148A/R178A) [Wassmann 2007]; 0.016 s-1 for cyclic di-3',5'-guanylate (triple mutant R148A/R178A/R313A) [Wassmann 2007]
Specific activity in Caulobacter vibrioides: no detectable activity for mutant Y26A [Paul 2007]; 0.000036 µmol/min/mg (mutant Y26A, in presence of BeF3 (1 mM BeCl2, 10 mM NaF)) [Paul 2007]; 0.00004 µmol/min/mg (mutant Y26A in presence of beryllium trifluoride, pH 7.8) [Paul 2007]; 0.0011 µmol/min/mg (mutant D53N in presence of beryllium trifluoride, pH 7.8) [Paul 2007]; 0.0011 µmol/min/mg (mutant D53N, in presence of BeF3 (1 mM BeCl2, 10 mM NaF)) [Paul 2007]; 0.00238 µmol/min/mg (mutant D53N) [Paul 2007]; 0.0024 µmol/min/mg (mutant D53N in absence of beryllium trifluoride, pH 7.8) [Paul 2007]; 0.0033 µmol/min/mg (wild-type in absence of beryllium trifluoride, pH 7.8) [Paul 2007]; 0.00332 µmol/min/mg (wild-type) [Paul 2007]; 0.16 µmol/min/mg (wild-type in presence of beryllium trifluoride, pH 7.8) [Paul 2007]; 0.16 µmol/min/mg (wild-type, in presence of BeF3 (1 mM BeCl2, 10 mM NaF)) [Paul 2007]

References:
[Ausmees 2001] Ausmees, N.; Mayer, R.; Weinhouse, H.; Volman, G.; Amikam, D.; Benziman, M.; Lindberg, M. Genetic data indicate that proteins containing the GGDEF domain possess diguanylate cyclase activity (2001), FEMS Microbiol. Lett., 204, 163-167.
[Paul 2004] Paul, R.; Weiser, S.; Amiot, N.C.; Chan, C.; Schirmer, T.; Giese, B.; Jenal, U. Cell cycle-dependent dynamic localization of a bacterial response regulator with a novel di-guanylate cyclase output domain (2004), Genes Dev., 18, 715-727.
[Christen 2006] Christen, B.; Christen, M.; Paul, R.; Schmid, F.; Folcher, M.; Jenoe, P.; Meuwly, M.; Jenal, U. Allosteric control of cyclic di-GMP signaling (2006), J. Biol. Chem., 281, 32015-32024.
[Mendez-Ortiz 2007] Mendez-Ortiz, M.M.; Hyodo, M.; Hayakawa, Y.; Membrillo-Hernandez, J. Genome-wide transcriptional profile of Escherichia coli in response to high levels of the second messenger 3', 5'-cyclic diguanylic acid. [Erratum to document cited in CA144:426702] (2007), J. Biol. Chem., 282, 22248.
[Paul 2007] Paul, R.; Abel, S.; Wassmann, P.; Beck, A.; Heerklotz, H.; Jenal, U. Activation of the diguanylate cyclase PleD by phosphorylation-mediated dimerization (2007), J. Biol. Chem., 282, 29170-29177.
[Chan 2004] Chan, C.; Paul, R.; Samoray, D.; Amiot, N.C.; Giese, B.; Jenal, U.; Schirmer, T. Structural basis of activity and allosteric control of diguanylate cyclase (2004), Proc. Natl. Acad. Sci. USA, 101, 17084-17089.
[Wassmann 2007] Wassmann, P.; Chan, C.; Paul, R.; Beck, A.; Heerklotz, H.; Jenal, U.; Schirmer, T. Structure of BeF3--modified response regulator PleD: implications for diguanylate cyclase activation, catalysis, and feedback inhibition (2007), Structure, 15, 915-927.
[Antoniani 2010] Antoniani, D.; Bocci, P.; Maciag, A.; Raffaelli, N.; Landini, P. Monitoring of diguanylate cyclase activity and of cyclic-di-GMP biosynthesis by whole-cell assays suitable for high-throughput screening of biofilm inhibitors (2010), Appl. Microbiol. Biotechnol., 85, 1095-1104.
[Tuckerman 2009] Tuckerman, J.R.; Gonzalez, G.; Sousa, E.H.; Wan, X.; Saito, J.A.; Alam, M.; Gilles-Gonzalez, M.A. An oxygen-sensing diguanylate cyclase and phosphodiesterase couple for c-di-GMP control (2009), Biochemistry, 48, 9764-9774.
[Zaehringer 2011] Zaehringer, F.; Massa, C.; Schirmer, T. Efficient enzymatic production of the bacterial second messenger c-di-GMP by the diguanylate cyclase YdeH from E. coli (2011), Appl. Biochem. Biotechnol., 163, 71-79.
[Spangler 2011] Spangler, C.; Kaever, V.; Seifert, R. Interaction of the diguanylate cyclase YdeH of Escherichia coli with 2,(3)-substituted purine and pyrimidine nucleotides (2011), J. Pharmacol. Exp. Ther., 336, 234-241.
[Tagliabue 2010] Tagliabue, L.; Antoniani, D.; Maciag, A.; Bocci, P.; Raffaelli, N.; Landini, P. The diguanylate cyclase YddV controls production of the exopolysaccharide poly-N-acetylglucosamine (PNAG) through regulation of the PNAG biosynthetic pgaABCD operon (2010), Microbiology, 156, 2901-2911.
[Tarnawski 2015] Tarnawski, M.; Barends, T.R.; Schlichting, I. Structural analysis of an oxygen-regulated diguanylate cyclase (2015), Acta Crystallogr. Sect. D, 71, 2158-2177.
[Kim 2016] Kim, H.; Harshey, R. A diguanylate cyclase acts as a cell division inhibitor in a two-step response to reductive and envelope stresses (2016), MBio, 7, e00822.
[Zaehringer 2013] Zaehringer, F.; Lacanna, E.; Jenal, U.; Schirmer, T.; Boehm, A. Structure and signaling mechanism of a zinc-sensory diguanylate cyclase (2013), Structure, 21, 1149-1157.
[Dahlstrom 2017] Dahlstrom, K.M.; O'Toole, G.A. A symphony of cyclases specificity in diguanylate cyclase signaling (2017), Annu. Rev. Microbiol., 71, 179-195 .
[Cho 2020] Cho, K.H.; Tryon, R.G.; Kim, J.H. Screening for diguanylate cyclase (DGC) inhibitors mitigating bacterial biofilm formation (2020), Front. Chem., 8, 264 .
[Fernicola 2016] Fernicola, S.; Paiardini, A.; Giardina, G.; Rampioni, G.; Leoni, L.; CutruzzolÃ , F.; Rinaldo, S. In silico discovery and in vitro validation of catechol-containing sulfonohydrazide compounds as potent inhibitors of the diguanylate cyclase PleD (2016), J. Bacteriol., 198, 147-156 .
[Lacanna 2016] Lacanna, E.; Bigosch, C.; Kaever, V.; Boehm, A.; Becker, A. Evidence for Escherichia coli diguanylate cyclase DgcZ interlinking surface sensing and adhesion via multiple regulatory routes (2016), J. Bacteriol., 198, 2524-2535 .
[Lengalova 2019] Lengalova, A.; Fojtikova-Proskova, V.; Vavra, J.; Martinek, V.; Stranava, M.; Shimizu, T.; Martinkova, M. Kinetic analysis of a globin-coupled diguanylate cyclase, YddV effects of heme iron redox state, axial ligands, and heme distal mutations on catalysis (2019), J. Inorg. Biochem., 201, 110833 .
[Wan 2017] Wan, X.; Saito, J.; Newhouse, J.; Hou, S.; Alam, M. The importance of conserved amino acids in heme-based globin-coupled diguanylate cyclases (2017), PLoS ONE, 12, e0182782 .